Organism: Ralstonia
Source: RegPrecise 3
Regulator type: Transcription factor
Regulation mode: activator
Genomes: Ralstonia eutropha JMP134 (10 genes); Ralstonia metallidurans CH34 (25 genes); Ralstonia eutropha H16 (2 genes); Ralstonia pickettii 12J (6 genes)
Most common sites: ACTCCGTACATGAGTACGGAAG, ACTCCGTACTCAGGTACGGGAT, ACTCCGTAGTTGACTACGGAAG, ACTCCGTACCTTGGTACGGACC, ACTCCGTACAACAGTACGGAAG

Regulated gene orthologs, most conserved first:
- merT (Mercury uptake inner membane protein): 3 of 4 genomes (Reut_D6497, pMOL30_053, Rpic_1784)
- merP (Periplasmic mercury (+2) binding protein): 3 of 4 genomes (Reut_D6496, pMOL30_052, Rpic_1785)
- merA (Mercuric ion reductase (EC 1.16.1.1)): 3 of 4 genomes (Reut_D6495, RMe0105, Rpic_1787)
- merD (Mercuric resistance operon coregulator): 3 of 4 genomes (Reut_D6494, RMe0104, Rpic_1788)
- merE (Putative mercury resistance protein): 2 of 4 genomes (Reut_D6493, RMe0103)
- h16_B0904 (hypothetical protein): 1 of 4 genomes (H16_B0904)
- h16_B0905 (hypothetical protein): 1 of 4 genomes (H16_B0905)
- merC (Mercury uptake inner membane protein): 1 of 4 genomes (Rpic_1786)
- merB (Organomercurial lyase): 1 of 4 genomes (Rpic_1789)

Regulog: MerR - Ralstonia
Biological process: Mercury resistance
Effector: Mercury ion, (Hg2+)
Regulator family: MerR
